Pathway figure: Pathways for conjugation of LC3 to membranes during autophagy and the CASM pathways that use the V-ATPase:ATG16L1 axis
Paper: Autophagy and Bacterial infections. Ken Cadwell, et al. Autophagy Rep. 2025 Sep 1;4(1). PMC12407897, F6
Text mining of the figure suggests these Homo sapiens genes: BECN1, UVRAG, PIK3C3, ATG16L1, ATG7, ATG3, ATG14, ATG12, ATG5, NCF4, NCF2, NCF1, CYBA

Caption: Pathways for conjugation of LC3 to membranes during autophagy and the CASM pathways that use the V-ATPase:ATG16L1 axis. (A) autophagy. Autophagy is activated in response to a fall in amino acids which leads to inhibition of mTOR and activation of the ULK1:RB1CC1 (FIP200) initiation complex (i) and downstream activation of the PtnIns3kinase complex containing BECN1 (Beclin1), ATG14 and PIK3C3 (VPS34). The PtnIns3 kinase activity of PIK3C3 generates PtdIns3P in autophagosome membranes which provide a platform for binding of WIPI2 (ii). WIPI2 binds to the coiled coil domain (CCD) of ATG16L1 leading to recruitment of the LC3 conjugation complex (ATG5-ATG12, ATG3, ATG7). The conjugation reaction converts LC3I to LC3II leading to covalent binding of LC3 to phosphatidylethanolamine (PE) in the autophagosome membrane (iii-iv). (B) LC3 conjugation via CASM and the V-ATPase:ATG16L1 axis. LC3 conjugation by CASM in phagocytic cells (LAP) is activated by TLR signaling through a complex containing RUBCN, BECN1, UVRAG, PIK3R4, and PIK3C3 (i). TLR signaling activates PIK3C3 leading to generation of PtdIns3 in phagosome membranes (ii). This generates a binding site for NCF4/p40phox which stabilizes the NADPH complex (CYBB/NOX2, NCF1/p47phox, NCF4/p40phox, NCF2/p67phox). at the same time binding of RUBCN to CYBA/p22phox increases production of reactive oxygen species (ROS). Generation of ROS increases the pH in the lumen of the phagosome (iii) stimulating assembly of the Vo V1 subunits of the V-ATPase (iv). the V-ATPase binds to the WD domain of ATG16L1 leading to recruitment of the LC3 conjugation complex (ATG12–ATG5, ATG3, ATG7) to the phagosome and conjugation of LC3 to phosphatidylserine (PS) and PE in the phagosome membrane (v). a similar ROS-dependent pathway involving assembly of the V-ATPase operates in non-phagocytic cells, but the precise components of the NADPH oxidase complex are unclear. Figure adapted from Wang et al. [343]
